Organism: Homo sapiens
Source: CollecTRI2
Regulator class: candidate transcription cofactor
Content: signed links from curated resources and from text mining of abstracts (ExTRI2); counts in brackets are statements of an increase or a decrease

Activated targets (17):
- APEX1 (apurinic/apyrimidinic endodeoxyribonuclease 1): ExTRI2; PMID 17126083
- ATG7 (autophagy related 7): ExTRI2 (2 up, 0 down); PMID 28202616
- CCN2 (cellular communication network factor 2): ExTRI2; PMID 37977070
- CDKN1A (cyclin dependent kinase inhibitor 1A): ExTRI2; PMID 17951408
- CXCL2 (C-X-C motif chemokine ligand 2): ExTRI2; PMID 35961097
- FN1 (fibronectin 1): ExTRI2; PMID 37977070
- IL18 (interleukin 18): ExTRI2; PMID 35961097
- MSI1 (musashi RNA binding protein 1): ExTRI2; PMID 22564741
- MYC (MYC proto-oncogene, bHLH transcription factor): ExTRI2; PMID 33418111
- MYOD1 (myogenic differentiation 1): ExTRI2; PMID 36827746
- PARP1 (poly(ADP-ribose) polymerase 1): ExTRI2 (4 up, 0 down); PMID 36289805, 26602448, 29795387, 22057269
- PMAIP1 (phorbol-12-myristate-13-acetate-induced protein 1): ExTRI2; PMID 17951408
- PPARGC1A (PPARG coactivator 1 alpha): ExTRI2; PMID 23284747
- RAC1 (Rac family small GTPase 1): ExTRI2; PMID 23612479
- SMAD7 (SMAD family member 7): ExTRI2; PMID 32808374
- TIMP1 (TIMP metallopeptidase inhibitor 1): ExTRI2; PMID 31652414
- VEGFA (vascular endothelial growth factor A): ExTRI2; PMID 37606505, 26432868

Repressed targets (29):
- IRF9 (interferon regulatory factor 9): ExTRI2; PMID 33072095
- MPO (myeloperoxidase): ExTRI2; PMID 20956573
- IL1B (interleukin 1 beta): ExTRI2 (3 up, 3 down); PMID 26297428, 29101721, 27384322, 35961097
- ISG15 (ISG15 ubiquitin like modifier): ExTRI2; PMID 33072095
- MMP13 (matrix metallopeptidase 13): ExTRI2; PMID 17441966
- NEIL1 (nei like DNA glycosylase 1): ExTRI2; PMID 29046123
- SOD1 (superoxide dismutase 1): ExTRI2; PMID 30670828
- ABCB1 (ATP binding cassette subfamily B member 1): ExTRI2; PMID 36819096
- SELE (selectin E): ExTRI2; PMID 30413344
- KDR (kinase insert domain receptor): ExTRI2; PMID 30413344
- IL10 (interleukin 10): ExTRI2; PMID 15677345
- POLA1 (DNA polymerase alpha 1, catalytic subunit): ExTRI2; PMID 17441966
- IL4 (interleukin 4): ExTRI2 (1 up, 1 down); PMID 22100973, 15677345
- ALB (albumin): ExTRI2; PMID 23241530
- IFNB1 (interferon beta 1): ExTRI2 (0 up, 2 down); PMID 33072095
- IFNG (interferon gamma): ExTRI2 (0 up, 2 down); PMID 28202616, 22100973
- CYP7B1 (cytochrome P450 family 7 subfamily B member 1): ExTRI2; PMID 17441966
- NEIL3 (nei like DNA glycosylase 3): ExTRI2; PMID 34644377
- MUTYH (mutY DNA glycosylase): ExTRI2; PMID 29046123
- CYBB (cytochrome b-245 beta chain): ExTRI2; PMID 32326776
- PRRT2 (proline rich transmembrane protein 2): ExTRI2; PMID 32497631
- NLRP3 (NLR family pyrin domain containing 3): ExTRI2; PMID 27384322, 34403365
- TNF (tumor necrosis factor): ExTRI2 (3 up, 3 down); PMID 28843610, 21845541, 19765189, 28202616
- HPRT1 (hypoxanthine phosphoribosyltransferase 1): ExTRI2; PMID 15760895
- IL6 (interleukin 6): ExTRI2 (1 up, 2 down); PMID 35961097, 28202616, 19765189
- CCL2 (C-C motif chemokine ligand 2): ExTRI2 (1 up, 1 down); PMID 30413344, 35961097
- VCAN (versican): ExTRI2 (0 up, 2 down); PMID 22001346
- CALB1 (calbindin 1): ExTRI2; PMID 35038743
- SIRT1 (sirtuin 1): ExTRI2; PMID 24356447, 21715639

Targets with no sign in the literature, given a positive sign by the database's default rules (18):
- KRAS (KRas proto-oncogene, GTPase): ExTRI2; PMID 29165690, 33498912, 15126346
- ADRB1 (adrenoceptor beta 1): ExTRI2; PMID 29101721
- EGFR (epidermal growth factor receptor): ExTRI2; PMID 20236686
- SYT7 (synaptotagmin 7): ExTRI2; PMID 37209177
- VIM (vimentin): ExTRI2; PMID 32808374
- FOS (Fos proto-oncogene, AP-1 transcription factor subunit): ExTRI2; PMID 10693941
- POLB (DNA polymerase beta): ExTRI2; PMID 34186496
- TP53 (tumor protein p53): ExTRI2; PMID 15551330, 23038158
- RUNX3 (RUNX family transcription factor 3): ExTRI2; PMID 30593754
- GPT (glutamic--pyruvic transaminase): ExTRI2; PMID 12507922
- ACTG2 (actin gamma 2, smooth muscle): ExTRI2; PMID 32808374
- HMOX1 (heme oxygenase 1): ExTRI2; PMID 25527735
- TFPI (tissue factor pathway inhibitor): ExTRI2; PMID 17545594, 21062970
- BRAF (B-Raf proto-oncogene, serine/threonine kinase): ExTRI2; PMID 19959686
- PRDX6 (peroxiredoxin 6): ExTRI2; PMID 29101721
- ISL1 (ISL LIM homeobox 1): ExTRI2; PMID 30593754
- ESR2 (estrogen receptor 2): ExTRI2; PMID 37759530
- ESR1 (estrogen receptor 1): ExTRI2; PMID 37759530

Regulator: OGG1 (8-oxoguanine DNA glycosylase)
